2310057M21Rik (MGI:MGI:1915527)
GO-CAM causal activity model. Organism: Mus musculus.

Annotated activities:
- 2310057M21Rik has identical protein binding; input 2310057M21Rik [physical interaction: PMID 11591653]
- 2310057M21Rik has no recorded biological process [no data found: GO_REF:0000015]